Ligand: JAK2
Organism: Homo sapiens
Protein name: Tyrosine-protein kinase JAK2

Receptors in cell-cell communication lists:
EPOR (Erythropoietin receptor): listed by Cellinker (via LIANA)